Organism: Arabidopsis thaliana
Source: PlantGSEA

Genes (160):
AT4G37850, UPB1, AT1G27660, MYC2, AT2G41130, AT1G64625, AT5G10570, AT1G05805, AT1G05710, HEC1, MYC4, UNE10, BEE2, TT8, bHLH104, ALC, AT5G50915, BIM1, AT1G09250, AT2G31730, NAI1, FBH3, RHD6, AT1G72210, BEE3,
AT4G28800, AT2G31220, AT2G34820, AT1G10610, UGT85A3, AT1G01260, BHLH92, AT1G10120, HEC3, AT2G43140, AIB, CPUORF7, LRL1, AT1G62975, AT5G51780, AT5G09460, RSL2, LHW, NIG1, MYC3, CIB1, AT4G25410, BHLH32, AT5G57150, bHLH39,
BNQ3, AT2G40200, LRL3, FMA, PRE1, BPEp, MEE8, AT1G12540, AT3G23690, BHLH101, AT1G06170, AT4G30180, AT4G29930, HBI1, CES, BNQ2, FRU, AT1G68920, SPCH, AT1G22490, SAC51, AT2G22750, AT4G29100, bHLH34, EGL3,
DYT1, MUTE, AT3G56770, GL3, PIF3, IND, AT4G01460, AT2G46810, AT3G57800, PIL6, FBH4, BEE1, BIM3, AT5G51790, AT3G21330, AT4G28815, AT3G06590, AT2G31210, AT4G30410, bHLH121, AT1G68240, AT3G20640, RSL1, SPT, AT1G31050,
AT5G50010, ICE1, AT4G05170, IBH1, PIL2, AT2G22760, bHLH093, HFR1, PIL5, HEC2, AT4G00870, AT1G29950, AT1G71200, AMS, AT4G28811, AT1G03040, ATMYC1, AT1G30670, AT4G28790, AT5G43175, AT3G07340, AT2G31215, AT2G14760, AT4G25400, LRL2,
AT4G20970, AT5G48560, B70, RGE1, AT5G65320, AT2G42300, SCRM2, CIB5, AT5G56960, PYE, PIL1, AT3G61950, AT1G68810, bHLH071, bHLH11, BIM2, UNE12, FBH1, AIF1, PIF4, AT5G62610, PIF7, AT4G16430, BS1, AT3G17100,
APTX, bHLH115, FBH2, bHLH38, AT3G19500, AT3G22100, RSL4, ILR3, AT1G61660, BHLH100

Set: BASIC_HELIX-LOOP-HELIX_(BHLH)_TRANSCRIPTION_FACTOR
basic Helix-Loop-Helix (bHLH) Transcription Factor
Collection: other
